Organism: Mus musculus
Source: TRRUST v2
Content: regulatory links found by sentence-based text mining and checked by hand

Activated targets (2):
- Fam89b (family with sequence similarity 89, member B): PMID 17827210
- Pparg (peroxisome proliferator activated receptor gamma): PMID 10747854, 11027271

Targets, direction not stated (1):
- Crabp1 (cellular retinoic acid binding protein I): PMID 21868449

Transcription factor: Med1 (mediator complex subunit 1)
